Pigr
Organism: Mus musculus
Protein name: Polymeric immunoglobulin receptor

Ligands in cell-cell communication lists:
1. Apoa1 (Apolipoprotein A-I): listed by NicheNet v1; predicted
2. Ccl5 (C-C motif chemokine 5): listed by NicheNet v1; predicted
3. Cxcl5 (C-X-C motif chemokine 5): listed by NicheNet v1; predicted
4. Piga (Phosphatidylinositol N-acetylglucosaminyltransferase subunit A): listed by LIANA mouse consensus